asparagine biosynthesis I

Organism: Mus musculus
Source: MouseCyc (gene list; steps from MetaCyc)

Identifier: ASPARAGINE-BIOSYNTHESIS
Pathway class: L-asparagine Biosynthesis
Part of: superpathway of L-asparagine biosynthesis
Linked pathways: L-aspartate -> L-aspartate biosynthesis
Expected taxonomic range: Bacteria; Eukaryota
References: PMID 15039580, 23163

Summary (from the reference record of this pathway):
In both eukaryotes and prokaryotes, L-asparagine is biosynthesized from L-aspartate by amidation using L-glutamine as an amino group donor. In some organisms, including Escherichia coli K-12, a second pathway exists that utilizes ammonia instead (see L-asparagine biosynthesis II).

In Escherichia coli K-12 asparagine synthetase B, encoded by asnB, catalyzes this pathway, while asparagine synthetase A, encoded by asnA, catalyzes the ammonia-dependent reaction. Null mutations in both genes result in asparagine auxotrophy, as does a null mutation only in asnB under conditions of ammonia-limited growth. A null mutation only in asnA has no observable phenotype.

The mammalian asparagine synthetase uses only cellular L-glutamine as amide donor. An archael-type asparagine synthetase has been crystallized [PMID 15039580].

The only known role of L-asparagine is incorporation into proteins [Gottschalk86].

Reaction steps:
1. ATP + L-aspartate + L-glutamine + H2O => AMP + diphosphate + L-asparagine + L-glutamate + H+ (EC 6.3.5.4; ASNSYNB-RXN)

Genes (2): Asns, Asnsd1
